Pathway figure: Bidirectional Modification of Corticostriatal synapses
Paper: From Real-World Events to Psychosis: The Emerging Neuropharmacology of Delusions. Paul D. Morrison, et al. Schizophr Bull. 2009 Jul;35(4):668-674. PMC2696381, F1

Caption: Bidirectional Modification of Corticostriatal synapses. Plasticity within the striatum is believed to underlie the development of habitual patterns of thought and behavior. A. The cortex sends a massive projection to the striatum. Neurons in the substantia nigra pars compacta (SNc) and adjacent ventral tegmental area (VTA) provide the neuromodulator dopamine. B. At the medium spiny neuron (MSN), cortical fibers form glutamate synapses with the heads of dendritic spines and dopamine-containing varicosities lie at the spine neck. C. Corticostriatal connections can be strengthened (long-term potentiation, LTP) or weakened (long-term depression, LTD). At MSNs belonging to the indirect pathway, dopamine (DA) acting at D2 receptors promotes LTD, which is mediated via retrograde endocannabinoid (eCB) signaling at presynaptic CB1 receptors. LTP is driven by adenosine at A2A receptors and glutamate N-methyl-D-aspartic acid receptors. Drugs that promote LTD (or block LTP) have propsychotic properties. Drugs promoting LTP are antipsychotic.
